(S,S)-2-(C-substituted-aminomethyl)-4-acyl-2-oxazoline-[protein] (cpd43030) in ModelSEED biochemistry

Formed in:
- ATP + L-amino acyl-L-seryl-[protein] <=> ADP + Phosphate + H+ + (S,S)-2-(C-substituted-aminomethyl)-4-acyl-2-oxazoline-[protein] (rxn55444)
Consumed in:
- O2 + (S,S)-2-(C-substituted-aminomethyl)-4-acyl-2-oxazoline-[protein] <=> H2O2 + (S)-2-(C-substituted-aminomethyl)-4-acyl-1,3-oxazole-[protein] (rxn55449)